RHEA:72003: urate(out) + (S)-lactate(in) = urate(in) + (S)-lactate(out)

Left side:
- urate [7,9-dihydro-1H-purine-2,6,8(3H)-trione] (outside): CHEBI:17775; formula C5H4N4O3, charge 0; SMILES O=c1[nH]c(=O)c2[nH]c(=O)[nH]c2[nH]1
- (S)-lactate (inside): CHEBI:16651; formula C3H5O3, charge -1; SMILES C[C@H](O)C(=O)[O-]
Right side:
- urate [7,9-dihydro-1H-purine-2,6,8(3H)-trione] (inside): CHEBI:17775; formula C5H4N4O3, charge 0; SMILES O=c1[nH]c(=O)c2[nH]c(=O)[nH]c2[nH]1
- (S)-lactate (outside): CHEBI:16651; formula C3H5O3, charge -1; SMILES C[C@H](O)C(=O)[O-]
Reaction SMILES (left to right): O=C1NC(=O)C2=C(N1)NC(=O)N2.C[C@H](O)C(=O)[O-]>>O=C1NC(=O)C2=C(N1)NC(=O)N2.C[C@H](O)C(=O)[O-]
Status: approved, transport across a membrane, chemically balanced.
Cross-references: Reactome R-HSA-561253.3

Enzymes curated in Swiss-Prot (4 proteins, 3 organisms):
- Homo sapiens (Human): SLC22A12, Solute carrier family 22 member 12 (Q96S37; experimental; PMID:12024214); SLC22A13, Solute carrier family 22 member 13 (Q9Y226; physiological direction left-to-right; experimental; PMID:18411268, PMID:31780526, PMID:35462902)
- Mus musculus (Mouse): Slc22a12, Solute carrier family 22 member 12 (Q8CFZ5; experimental; PMID:14747372)
- Rattus norvegicus (Rat): Slc22a12, Solute carrier family 22 member 12 (Q3ZAV1; experimental; PMID:21074513)

Literature: PMID:12024214, PMID:18411268
